NR4A1
Organism: Homo sapiens
Protein name: Nuclear receptor subfamily 4immunitygroup A member 1

Ligands in cell-cell communication lists:
Glycerol: listed by MetaLinksDB; metabolite binding; score 824
Sodium: listed by MetaLinksDB; metabolite binding; score 800